# Disease variant
Organism: Homo sapiens
Source: UniProt keyword, keyword

Members (3896):
1. AAAS, AARS1, AARS2, ABAT, ABCA1, ABCA12, ABCA2, ABCA3, ABCA4, ABCB1, ABCB11, ABCB4, ABCB6, ABCB7, ABCC2, ABCC6, ABCC8, ABCC9, ABCD1, ABCD4, ABCG5, ABCG8, ABHD12, ABHD16A, ABHD5, ABI2, ABI3BP, ABL1, ABRAXAS1, ACAD8, ACAD9, ACADM, ACADS, ACADSB, ACADVL, ACAN, ACAT1, ACBD6, ACD, ACER3, ACKR3, ACO2, ACOX1, ACOX2, ACP4, ACP5, ACR, ACSL4, ACSL5, ACTA1
2. ACTA2, ACTB, ACTC1, ACTG1, ACTG2, ACTL6A, ACTL6B, ACTL7A, ACTL9, ACTN1, ACTN2, ACTN4, ACVR1, ACVR2B, ACVRL1, ACY1, ADA, ADA2, ADAM10, ADAM22, ADAMTS10, ADAMTS13, ADAMTS15, ADAMTS18, ADAMTS19, ADAMTS3, ADAMTSL2, ADAR, ADARB1, ADAT3, ADCY5, ADCY6, ADD3, ADGRE2, ADGRG1, ADGRG2, ADGRG6, ADGRL1, ADH5, ADIPOQ, ADK, ADPRS, ADSL, ADSS1, AEBP1, AFF3, AFF4, AFG2A, AFG3L2, AGA
3. AGBL5, AGK, AGL, AGO1, AGO2, AGPAT2, AGPS, AGR2, AGRN, AGRP, AGT, AGTPBP1, AGTR1, AGXT, AHCY, AHDC1, AHI1, AHR, AHSG, AICDA, AIFM1, AIMP2, AIPL1, AIRE, AK1, AK2, AK7, AKAP4, AKAP9, AKR1C2, AKR1D1, AKT1, AKT2, AKT3, ALAD, ALAS2, ALB, ALDH18A1, ALDH1A2, ALDH1A3, ALDH2, ALDH3A2, ALDH4A1, ALDH5A1, ALDH6A1, ALDH7A1, ALDOA, ALDOB, ALG1, ALG11
4. ALG12, ALG13, ALG14, ALG2, ALG3, ALG5, ALG6, ALG8, ALG9, ALK, ALKBH8, ALOX12B, ALOXE3, ALPK1, ALPK3, ALPL, ALX3, ALX4, AMACR, AMELX, AMFR, AMH, AMHR2, AMMECR1, AMN, AMPD1, AMPD2, AMPD3, AMT, ANG, ANGPT1, ANGPT2, ANK1, ANK2, ANKH, ANKLE2, ANKRD11, ANKRD17, ANKS6, ANLN, ANO1, ANO10, ANO3, ANO5, ANOS1, ANTXR2, ANXA11, AOPEP, AP1B1, AP1G1
5. AP1S3, AP2M1, AP2S1, AP3B1, APC, APC2, APCDD1, APOA1, APOA4, APOA5, APOB, APOC2, APOC3, APOE, APOL1, APOLD1, APP, APPL1, APRT, APTX, AQP2, AQP4, AQP5, AR, ARF1, ARFGEF1, ARFGEF2, ARG1, ARHGAP26, ARHGDIA, ARHGEF10, ARHGEF18, ARHGEF9, ARID2, ARIH1, ARL13B, ARL2, ARL2BP, ARL3, ARL6, ARL6IP1, ARMC2, ARMC5, ARPC1B, ARPC4, ARPC5, ARR3, ARSA, ARSB, ARSG
6. ARSK, ARSL, ARV1, ARX, ASAH1, ASB10, ASCL1, ASH1L, ASL, ASNS, ASPA, ASPH, ASPM, ASPRV1, ASS1, ATAD1, ATAD3A, ATCAY, ATF6, ATG5, ATG7, ATIC, ATL1, ATL3, ATM, ATN1, ATOH7, ATP11A, ATP11C, ATP13A2, ATP1A2, ATP1A3, ATP2A1, ATP2A2, ATP2B1, ATP2B2, ATP2B3, ATP2C1, ATP5F1A, ATP5F1B, ATP5F1D, ATP5F1E, ATP5MC3, ATP5PO, ATP6AP1, ATP6AP2, ATP6V0A1, ATP6V0A4, ATP6V0C, ATP6V1A
7. ATP6V1B1, ATP6V1B2, ATP6V1E1, ATP7A, ATP7B, ATP8A2, ATP8B1, ATP9A, ATPAF2, ATR, ATRX, ATXN7, AUH, AVIL, AVP, AVPR2, AXDND1, AXIN1, B2M, B3GALNT2, B3GALT6, B3GAT3, B4GALNT1, B4GALT1, B4GALT7, B4GAT1, B9D1, B9D2, BAAT, BACH2, BAG3, BAG5, BANF1, BAP1, BBS1, BBS10, BBS12, BBS2, BBS4, BBS5, BBS7, BBS9, BCAS3, BCAT2, BCHE, BCKDHA, BCKDHB, BCKDK, BCL10, BCL11A
8. BCL11B, BCL2, BCO1, BCOR, BCORL1, BCS1L, BEST1, BFSP2, BGN, BHLHA9, BICC1, BICD2, BICRA, BIN1, BLM, BLOC1S6, BLTP1, BMP1, BMP10, BMP15, BMP2, BMP4, BMP6, BMPER, BMPR1A, BMPR1B, BMPR2, BMS1, BNC1, BNC2, BOLA3, BORCS8, BPGM, BPNT2, BPTF, BRAF, BRAT1, BRCA1, BRCA2, BRD4, BRDT, BRF1, BRIP1, BRPF1, BRWD3, BSCL2, BSND, BTD, BTG4, BTK
9. BUB1B, C12orf57, C19orf12, C1GALT1C1, C1QB, C1QBP, C1QC, C1QTNF5, C1R, C1S, C2, C2CD3, C3, C4A, C5, C7, C8A, C9, CA12, CA2, CA4, CA5A, CA8, CABP2, CABP4, CACNA1A, CACNA1B, CACNA1C, CACNA1D, CACNA1E, CACNA1F, CACNA1G, CACNA1H, CACNA1I, CACNA1S, CACNA2D1, CACNA2D2, CACNB2, CACNB4, CACNG2, CAD, CADM3, CALCRL, CALM1, CALM2, CALM3, CAMK2A, CAMSAP1, CANT1, CAP2
10. CAPN1, CAPN3, CAPN5, CAPRIN1, CARD11, CARD14, CARD8, CARD9, CARMIL2, CARS1, CARS2, CASK, CASP10, CASP2, CASP8, CASQ1, CASQ2, CASR, CATIP, CAV1, CAV3, CBFB, CBL, CBLB, CBLIF, CBS, CBX2, CC2D2A, CCBE1, CCDC146, CCDC22, CCDC47, CCDC62, CCDC88C, CCIN, CCM2, CCN2, CCN6, CCND2, CCNF, CCNK, CCNO, CCR2, CCT3, CCT5, CD27, CD28, CD320, CD36, CD40
11. CD40LG, CD46, CD55, CD59, CD70, CD79B, CD8A, CD96, CDAN1, CDC14A, CDC20, CDC40, CDC42, CDC42BPB, CDC45, CDC6, CDC73, CDCA7, CDH1, CDH11, CDH15, CDH2, CDH23, CDH3, CDIN1, CDK13, CDK19, CDK4, CDK6, CDK8, CDKL5, CDKN1C, CDKN2A, CDKN3, CDON, CDT1, CEACAM16, CEBPA, CEBPE, CELA2A, CELF2, CELSR1, CENPE, CEP104, CEP112, CEP120, CEP135, CEP152, CEP164, CEP250
12. CEP290, CEP295, CEP55, CEP78, CEP83, CEP85L, CERKL, CERS1, CERT1, CETP, CFAP276, CFAP300, CFAP410, CFAP418, CFAP43, CFAP45, CFAP52, CFAP53, CFAP57, CFAP58, CFAP61, CFAP65, CFAP70, CFAP74, CFB, CFC1, CFD, CFH, CFHR5, CFI, CFL2, CFP, CFTR, CHAT, CHCHD10, CHD1, CHD2, CHD3, CHD4, CHD5, CHD7, CHD8, CHEK1, CHEK2, CHKA, CHKB, CHM, CHMP2B, CHMP4B, CHN1
13. CHP1, CHRDL1, CHRNA1, CHRNA2, CHRNA3, CHRNA4, CHRNB1, CHRNB2, CHRND, CHRNE, CHRNG, CHST11, CHST14, CHST3, CHST6, CHSY1, CIAO1, CIB2, CIBAR1, CIC, CIITA, CILK1, CIROP, CIROZ, CIT, CITED2, CIZ1, CLCF1, CLCN1, CLCN2, CLCN3, CLCN4, CLCN5, CLCN6, CLCN7, CLCNKA, CLCNKB, CLDN10, CLDN14, CLDN16, CLDN19, CLDN2, CLEC3B, CLMP, CLN3, CLN5, CLN6, CLN8, CLP1, CLPB
14. CLPP, CLPX, CLRN1, CLRN2, CLTC, CLXN, CNGA1, CNGA3, CNGB1, CNGB3, CNKSR2, CNNM2, CNNM4, CNOT1, CNOT2, CNOT3, CNPY3, CNTNAP1, COA5, COA6, COA7, COA8, COASY, COCH, COG2, COG4, COG6, COL10A1, COL11A1, COL11A2, COL12A1, COL17A1, COL1A1, COL1A2, COL25A1, COL27A1, COL2A1, COL3A1, COL4A1, COL4A2, COL4A3, COL4A4, COL4A5, COL4A6, COL5A1, COL5A2, COL6A1, COL6A2, COL6A3, COL7A1
15. COL8A2, COL9A1, COL9A2, COL9A3, COLEC10, COLEC11, COLGALT1, COLQ, COMP, COPA, COPB1, COPG1, COQ2, COQ4, COQ6, COQ7, COQ8A, COQ8B, CORO1A, COX10, COX11, COX14, COX15, COX16, COX20, COX4I1, COX4I2, COX5A, COX6A2, COX6B1, CPA6, CPAMD8, CPAP, CPE, CPLANE1, CPLX1, CPN1, CPOX, CPS1, CPSF1, CPSF3, CPT1A, CPT1C, CPT2, CRADD, CRB1, CRB2, CRBN, CREB3L3, CREBBP
16. CRELD1, CRIPT, CRLF1, CRLS1, CRNN, CRPPA, CRTAP, CRX, CRYAA, CRYAB, CRYBA1, CRYBA2, CRYBA4, CRYBB1, CRYBB2, CRYBB3, CRYGC, CRYGD, CRYGS, CRYM, CSF1R, CSF2RA, CSF3R, CSGALNACT1, CSNK1D, CSNK2A1, CSNK2B, CSRP3, CST3, CST6, CSTB, CSTF2, CT55, CTBP1, CTC1, CTCF, CTH, CTLA4, CTNNA2, CTNNA3, CTNNB1, CTNNBL1, CTNND1, CTNND2, CTNS, CTRC, CTSA, CTSC, CTSD, CTSF
17. CTSK, CUBN, CUL3, CUL4B, CUL7, CUX1, CUX2, CWC27, CXCR4, CYB561, CYB5A, CYB5R3, CYBA, CYBB, CYBC1, CYC1, CYCS, CYFIP2, CYLD, CYP11A1, CYP11B1, CYP11B2, CYP17A1, CYP19A1, CYP1B1, CYP21A2, CYP24A1, CYP26B1, CYP26C1, CYP27A1, CYP27B1, CYP2R1, CYP2U1, CYP3A4, CYP4V2, CYP7B1, D2HGDH, DAAM2, DACT1, DAG1, DAGLA, DALRD3, DAO, DAP3, DARS1, DARS2, DAW1, DBH, DBR1, DBT
18. DCAF8, DCC, DCDC2, DCHS1, DCLRE1B, DCLRE1C, DCPS, DCT, DCX, DDB1, DDB2, DDC, DDHD2, DDOST, DDR2, DDX11, DDX3X, DDX41, DDX59, DDX6, DEAF1, DEF6, DEGS1, DENND5A, DEPDC5, DES, DGAT1, DGKE, DGUOK, DHCR24, DHCR7, DHDDS, DHFR, DHH, DHODH, DHPS, DHRSX, DHTKD1, DHX16, DHX30, DHX37, DHX38, DHX9, DIABLO, DIAPH1, DICER1, DIO1, DIS3L2, DKC1, DLD
19. DLG4, DLG5, DLL3, DLL4, DLST, DLX5, DMD, DMGDH, DMXL2, DNA2, DNAAF1, DNAAF11, DNAAF19, DNAAF3, DNAAF5, DNAAF6, DNAH1, DNAH10, DNAH11, DNAH17, DNAH2, DNAH5, DNAH8, DNAH9, DNAI1, DNAJB11, DNAJB13, DNAJB4, DNAJB6, DNAJC12, DNAJC13, DNAJC30, DNAJC5, DNAJC6, DNAL1, DNASE2, DNHD1, DNM1, DNM1L, DNM2, DNMBP, DNMT1, DNMT3A, DNMT3B, DOCK11, DOCK2, DOCK3, DOCK8, DOHH, DOK7
20. DOLK, DONSON, DOT1L, DPAGT1, DPF2, DPH1, DPH2, DPH5, DPM1, DPM2, DPM3, DPP6, DPP9, DPY19L2, DPYD, DPYS, DPYSL5, DRAM2, DRC1, DRG1, DSC2, DSE, DSG2, DSG4, DSP, DSPP, DSTYK, DTYMK, DUOX2, DUSP6, DUT, DYM, DYNC1H1, DYNC1I2, DYNC2H1, DYNC2I1, DYNC2I2, DYNC2LI1, DYNLT2B, DYSF, DZIP1, DZIP1L, EARS2, EBF3, EBP, ECE1, ECEL1, ECHS1, ECM1, EDA
21. EDAR, EDARADD, EDC3, EDN1, EDN3, EDNRA, EDNRB, EED, EEF1A2, EEF2, EEFSEC, EFEMP1, EFEMP2, EFHC1, EFL1, EFNB1, EFTUD2, EGF, EGFR, EGLN1, EGR2, EHHADH, EHMT1, EI24, EIF2AK2, EIF2AK3, EIF2AK4, EIF2B1, EIF2B2, EIF2B3, EIF2B4, EIF2B5, EIF2S3, EIF3F, EIF4A2, EIF4A3, EIF4G1, EIF5A, ELAC2, ELANE, ELF4, ELOVL1, ELOVL4, ELOVL5, ELP1, ELP2, EMC1, EMD, EMG1, EMILIN1
22. EML1, EMP2, ENAM, ENG, ENO3, ENPP1, ENTPD1, EOGT, EP300, EPAS1, EPB41L1, EPB42, EPCAM, EPG5, EPHA2, EPHB2, EPHB4, EPM2A, EPO, EPOR, EPRS1, EPS8L3, EPX, ERAL1, ERBB2, ERBB3, ERBB4, ERCC2, ERCC3, ERCC4, ERCC5, ERCC6, ERCC8, ERF, ERGIC1, ERI1, ERLIN1, ERLIN2, ERMARD, ESAM, ESCO2, ESPN, ESR1, ESR2, ESRP1, ESRRB, ETFA, ETFB, ETFDH, ETHE1
23. ETV1, ETV6, EVC, EVC2, EXOC2, EXOC6B, EXOC8, EXOSC1, EXOSC2, EXOSC3, EXOSC5, EXOSC8, EXOSC9, EXT1, EXT2, EXTL3, EYA1, EYA4, EYS, EZH2, F10, F11, F12, F13A1, F13B, F2, F5, F7, F8, F9, FA2H, FADD, FAH, FAM111A, FAM111B, FAM149B1, FAM161A, FAM20A, FAM20C, FAM50A, FAM83H, FAN1, FANCA, FANCC, FANCD2, FANCE, FANCG, FANCI, FANCM, FAR1
24. FARS2, FARSA, FARSB, FAS, FASTKD2, FAT2, FAT4, FBLN5, FBN1, FBN2, FBP1, FBP2, FBXL3, FBXL4, FBXO11, FBXO28, FBXO31, FBXO32, FBXO38, FBXO43, FBXO7, FBXW11, FBXW7, FCHO1, FCSK, FDPS, FDX2, FDXR, FECH, FEM1C, FERMT1, FERMT3, FERRY3, FEZF1, FGA, FGB, FGD1, FGD4, FGF10, FGF12, FGF13, FGF14, FGF16, FGF17, FGF23, FGF3, FGF5, FGF8, FGF9, FGFR1
25. FGFR2, FGFR3, FGG, FH, FHL1, FHOD3, FIBP, FICD, FIG4, FILIP1, FITM2, FKBP10, FKBP6, FKRP, FKTN, FLAD1, FLCN, FLG2, FLI1, FLII, FLNA, FLNB, FLNC, FLRT3, FLT3, FLT4, FLVCR1, FLVCR2, FMO3, FMR1, FN1, FNIP1, FOCAD, FOSL2, FOXC1, FOXC2, FOXE1, FOXE3, FOXF1, FOXG1, FOXI3, FOXJ1, FOXL1, FOXL2, FOXN1, FOXP1, FOXP2, FOXP3, FOXRED1, FRA10AC1
26. FREM1, FREM2, FRMD5, FRMD7, FRMPD4, FRRS1L, FRYL, FRZB, FSHB, FSHR, FTCD, FTL, FTO, FTSJ1, FUCA1, FUS, FUT8, FXN, FXYD2, FYB1, FYCO1, FZD2, FZD4, FZD6, FZR1, G6PC1, G6PC3, G6PD, GAA, GAB1, GABBR1, GABBR2, GABRA1, GABRA2, GABRA3, GABRA5, GABRB1, GABRB2, GABRB3, GABRD, GABRG2, GAD1, GAL, GALC, GALE, GALK1, GALM, GALNS, GALNT12, GALNT2
27. GALNT3, GALT, GAMT, GAN, GANAB, GARS1, GATA1, GATA2, GATA3, GATA4, GATA5, GATA6, GATAD1, GATC, GATM, GBA1, GBA2, GBE1, GBF1, GCDH, GCGR, GCH1, GCK, GCLC, GCM2, GCNA, GCNT2, GCSH, GDAP1, GDAP2, GDF1, GDF11, GDF15, GDF2, GDF3, GDF5, GDF6, GDI1, GDNF, GEMIN4, GEMIN5, GET3, GET4, GFAP, GFER, GFI1, GFM2, GFPT1, GFRA1, GGCX
28. GGPS1, GGT1, GH1, GHR, GHRHR, GHSR, GIGYF2, GINS1, GIPC3, GJA1, GJA3, GJA5, GJA8, GJB1, GJB2, GJB3, GJB4, GJB6, GJC2, GK, GLA, GLB1, GLDC, GLDN, GLE1, GLI1, GLI2, GLI3, GLMN, GLRA1, GLRA2, GLRB, GLRX5, GLS, GLUD1, GLUL, GLYCTK, GM2A, GMNN, GMPPA, GMPPB, GNA11, GNAI1, GNAI3, GNAL, GNAO1, GNAQ, GNAS, GNAT1, GNB1
29. GNB2, GNB3, GNB4, GNB5, GNE, GNMT, GNPAT, GNPNAT1, GNPTAB, GNPTG, GNRH1, GNRHR, GNS, GOLGA2, GON7, GOSR2, GOT2, GP1BA, GP1BB, GP6, GP9, GPAA1, GPATCH3, GPC3, GPC4, GPD1, GPD1L, GPHN, GPI, GPIHBP1, GPNMB, GPR101, GPR143, GPR179, GPR68, GPRASP2, GPRC5B, GPT2, GRAP, GREB1L, GREM2, GRHL2, GRIA1, GRIA2, GRIA3, GRIA4, GRIK2, GRIN1, GRIN2A, GRIN2B
30. GRIN2D, GRK1, GRM1, GRM6, GRM7, GRXCR1, GSN, GSR, GSS, GSTZ1, GSX2, GTF2E2, GTF2H5, GTPBP2, GTPBP3, GUCA1A, GUCA1B, GUCY2C, GUCY2D, GUF1, GUK1, GUSB, GYG1, GYS1, GYS2, GZF1, H3-3A, H3C11, H4C4, H6PD, HAAO, HACD1, HACE1, HADH, HADHA, HADHB, HAL, HAMP, HARS1, HARS2, HAVCR2, HAX1, HBA2, HBB, HBG2, HCCS, HCFC1, HCN1, HCN2, HCN4
31. HCRT, HDAC4, HDAC8, HEATR3, HECTD4, HECW2, HELLS, HEPACAM, HEPHL1, HERC1, HERC2, HES7, HESX1, HEXA, HEXB, HFE, HFM1, HGD, HGSNAT, HHAT, HIBCH, HID1, HIKESHI, HINT1, HJV, HK1, HLCS, HMBS, HMCN1, HMGA2, HMGCL, HMGCR, HMGCS2, HNF1A, HNF1B, HNF4A, HNMT, HNRNPA1, HNRNPA2B1, HNRNPC, HNRNPDL, HNRNPH1, HNRNPH2, HNRNPR, HNRNPU, HOGA1, HOMER2, HOXA13, HOXA2, HOXB1
32. HOXB13, HOXC13, HOXD10, HOXD13, HP, HPCA, HPD, HPDL, HPGD, HPRT1, HPS1, HPS3, HPS5, HR, HRAS, HRG, HROB, HRURF, HS2ST1, HS6ST1, HS6ST2, HSD11B1, HSD11B2, HSD17B10, HSD17B3, HSD17B4, HSD3B2, HSD3B7, HSF2BP, HSF4, HSPA9, HSPB1, HSPB3, HSPB8, HSPD1, HSPG2, HTRA1, HTRA2, HTT, HUWE1, HYAL1, HYAL2, HYCC1, HYLS1, HYOU1, IARS1, IARS2, IBA57, IDH2, IDH3A
33. IDH3B, IDS, IDUA, IER3IP1, IFIH1, IFITM5, IFNAR1, IFNGR1, IFNGR2, IFT122, IFT140, IFT172, IFT27, IFT43, IFT52, IFT56, IFT74, IFT80, IFT81, IGF1R, IGF2, IGFALS, IGHMBP2, IGKC, IGLL1, IGSF1, IGSF10, IHH, IKBKB, IKBKG, IKZF1, IKZF3, IKZF5, IL10RA, IL11RA, IL12RB1, IL17F, IL17RD, IL1R1, IL21, IL21R, IL2RA, IL2RB, IL2RG, IL31RA, IL36RN, IL37, IL6ST, IL7, IL7R
34. ILDR1, IMPDH1, IMPG1, IMPG2, INAVA, INF2, ING1, ING3, INPP5E, INPP5K, INPPL1, INS, INSL3, INSR, INTS1, INTS8, INTU, INVS, IPO8, IQCN, IQSEC2, IQUB, IRAK4, IREB2, IRF1, IRF2BP2, IRF2BPL, IRF3, IRF4, IRF6, IRF7, IRF8, IRS1, IRS4, IRX5, ISCA1, ISCA2, ITGA2B, ITGA3, ITGA8, ITGB2, ITGB3, ITGB4, ITGB6, ITK, ITM2B, ITPA, ITPR1, ITPR2, ITPR3
35. IVD, IYD, JAG1, JAG2, JAGN1, JAK1, JAK2, JAK3, JAM2, JAM3, JPH1, JPH2, JUP, KANK2, KANSL1, KARS1, KASH5, KAT2B, KAT5, KAT8, KATNB1, KBTBD13, KCNA1, KCNA2, KCNA4, KCNB1, KCNC1, KCNC2, KCNC3, KCND2, KCND3, KCNE1, KCNE2, KCNE3, KCNH1, KCNH2, KCNH5, KCNJ1, KCNJ10, KCNJ11, KCNJ13, KCNJ16, KCNJ18, KCNJ2, KCNJ5, KCNJ6, KCNJ8, KCNK3, KCNK4, KCNK9
36. KCNMA1, KCNN2, KCNN3, KCNN4, KCNQ1, KCNQ2, KCNQ3, KCNQ4, KCNQ5, KCNT1, KCNT2, KCNU1, KCNV2, KCTD1, KCTD13, KCTD15, KCTD17, KCTD7, KDELR2, KDF1, KDM1A, KDM3B, KDM4B, KDM5B, KDM5C, KDM6B, KDSR, KERA, KHK, KIAA0586, KIAA0753, KIAA0825, KICS2, KIDINS220, KIF11, KIF12, KIF14, KIF1A, KIF1B, KIF1C, KIF20A, KIF21A, KIF22, KIF23, KIF26A, KIF2A, KIF3B, KIF5A, KIF5C, KIF7
37. KIRREL1, KIRREL3, KISS1, KISS1R, KIT, KITLG, KL, KLF1, KLF11, KLHL10, KLHL22, KLHL24, KLHL3, KLHL40, KLHL41, KLHL7, KLK11, KLKB1, KMT2B, KMT2C, KMT2D, KMT2E, KMT5B, KNG1, KNL1, KNSTRN, KPNA3, KPTN, KRAS, KREMEN1, KRIT1, KRT1, KRT10, KRT12, KRT13, KRT14, KRT16, KRT17, KRT18, KRT2, KRT25, KRT3, KRT4, KRT5, KRT6A, KRT6B, KRT6C, KRT71, KRT74, KRT75
38. KRT8, KRT81, KRT83, KRT85, KRT86, KRT9, KYNU, L1CAM, L2HGDH, LAGE3, LAMA2, LAMA3, LAMA4, LAMA5, LAMB2, LAMB3, LAMC3, LAMP2, LARGE1, LARP7, LARS1, LARS2, LAS1L, LBR, LCA5, LCAT, LCK, LCP1, LCT, LDB3, LDHA, LDHB, LDHD, LDLR, LDLRAP1, LEFTY2, LEMD2, LEMD3, LEP, LETM1, LFNG, LGI1, LGI3, LGI4, LHB, LHCGR, LHFPL5, LHX3, LHX4, LIAS
39. LIFR, LIG1, LIG3, LIG4, LIM2, LIMS2, LINGO1, LINS1, LIPA, LIPC, LIPH, LIPT1, LIPT2, LITAF, LMAN2L, LMBRD2, LMNA, LMNB1, LMNB2, LMOD1, LMOD2, LMOD3, LMX1A, LMX1B, LNPK, LONP1, LOX, LPAR6, LPIN2, LPL, LRAT, LRBA, LRIT3, LRP1, LRP2, LRP4, LRP5, LRP6, LRPPRC, LRRC23, LRRC32, LRRC56, LRRC8C, LRRK1, LRRK2, LRSAM1, LSM11, LSS, LTBP1, LTBP2
40. LTBP3, LTBP4, LTV1, LYN, LYRM4, LYRM7, LYSET, LYST, LYZ, LZTFL1, LZTR1, M1AP, MAB21L1, MAB21L2, MACF1, MAD1L1, MAD2L2, MAF, MAFA, MAFB, MAG, MAGED2, MAGT1, MAK, MALT1, MAN1B1, MAN2B1, MAOA, MAP1B, MAP2K1, MAP2K2, MAP2K3, MAP3K14, MAP3K20, MAP3K3, MAP3K7, MAPK1, MAPK8IP1, MAPK8IP3, MAPKAPK3, MAPKBP1, MAPT, MARK3, MARS1, MARS2, MASP1, MASP2, MAST1, MAST3, MASTL
41. MAT1A, MATN3, MATR3, MAX, MB, MBD4, MBNL1, MBOAT7, MBTPS1, MBTPS2, MC1R, MC2R, MC4R, MCAT, MCCC1, MCCC2, MCFD2, MCIDAS, MCM10, MCM2, MCM5, MCM8, MCOLN1, MDFIC, MDH1, MDH2, MDM4, MECOM, MECP2, MECR, MED11, MED12, MED12L, MED13, MED13L, MED17, MED23, MED25, MEF2A, MEF2C, MEFV, MEGF10, MEGF8, MEI1, MEIOB, MEIS2, MEN1, MERTK, MESD, MET
42. METTL23, MFAP5, MFN2, MFRP, MFSD2A, MFSD8, MGA, MGAT2, MGME1, MIB1, MICU1, MID1, MID2, MIEF2, MINAR2, MINPP1, MIP, MIPEP, MITF, MKKS, MKRN3, MKS1, MLC1, MLH1, MLH3, MLIP, MLPH, MMAA, MMAB, MMACHC, MMADHC, MME, MMP13, MMP14, MMP2, MMUT, MN1, MNS1, MNX1, MOCOS, MOCS1, MOCS2, MOG, MOGS, MORC2, MOS, MOV10L1, MPC1, MPDU1, MPEG1
43. MPI, MPL, MPLKIP, MPO, MPV17, MPZ, MPZL2, MRAS, MRE11, MRM2, MRPL12, MRPL3, MRPL44, MRPS14, MRPS2, MRPS22, MRPS23, MRPS25, MRPS28, MRPS34, MRPS7, MRTFA, MSH2, MSH4, MSH5, MSH6, MSL2, MSMO1, MSN, MSRB3, MST1R, MSTO1, MSX1, MSX2, MT-ATP6, MT-ATP8, MT-CO1, MT-CO2, MT-CO3, MT-CYB, MT-ND1, MT-ND2, MT-ND3, MT-ND4, MT-ND4L, MT-ND5, MT-ND6, MTFMT, MTHFD1, MTHFR
44. MTHFS, MTM1, MTMR14, MTMR2, MTO1, MTOR, MTPAP, MTR, MTRFR, MTRR, MTSS2, MTTP, MTUS1, MUSK, MUTYH, MVD, MVK, MXI1, MYBPC1, MYBPC3, MYCN, MYD88, MYF5, MYH10, MYH11, MYH14, MYH2, MYH3, MYH6, MYH7, MYH8, MYH9, MYL1, MYL11, MYL2, MYL3, MYL4, MYLK, MYLK2, MYMK, MYMX, MYO15A, MYO1E, MYO1F, MYO3A, MYO5B, MYO6, MYO7A, MYO9A, MYOC
45. MYOCD, MYOD1, MYORG, MYOT, MYOZ2, MYPN, MYRF, MYSM1, MYZAP, Mgu, NAA10, NAA15, NAA20, NAA80, NACC1, NADSYN1, NAE1, NAGA, NAGLU, NAGS, NALCN, NANOS1, NANS, NAPB, NARS1, NARS2, NAXD, NAXE, NBAS, NBEA, NBN, NCAPD2, NCAPD3, NCAPG2, NCAPH, NCDN, NCF1, NCF2, NCF4, NCKAP1L, NCSTN, NDNF, NDP, NDST1, NDUFA1, NDUFA10, NDUFA12, NDUFA13, NDUFA6, NDUFA8
46. NDUFA9, NDUFAF1, NDUFAF2, NDUFAF3, NDUFAF4, NDUFAF5, NDUFAF6, NDUFAF8, NDUFB10, NDUFB11, NDUFB3, NDUFB8, NDUFB9, NDUFC2, NDUFS1, NDUFS2, NDUFS3, NDUFS4, NDUFS6, NDUFS7, NDUFS8, NDUFV1, NEB, NECTIN1, NECTIN4, NEDD4L, NEFH, NEFL, NEK10, NEK8, NEK9, NEMF, NEPRO, NEU1, NEUROD1, NEUROD2, NEUROG1, NEUROG3, NEXMIF, NEXN, NF1, NF2, NFASC, NFE2L2, NFIB, NFIX, NFKB2, NFKBIA, NFS1, NFU1
47. NGF, NHEJ1, NHERF1, NHLRC1, NHLRC2, NHP2, NIN, NIPA1, NIPAL4, NIPBL, NKAP, NKX2-1, NKX2-5, NKX2-6, NKX6-2, NLGN1, NLGN3, NLRC4, NLRP1, NLRP2, NLRP3, NLRP5, NLRP7, NMNAT1, NNT, NOBOX, NOD2, NODAL, NOG, NOL3, NOP10, NOS1AP, NOTCH1, NOTCH2, NOTCH3, NPC1, NPC2, NPHP1, NPHP3, NPHP4, NPHS1, NPHS2, NPPA, NPR2, NPR3, NPRL2, NPRL3, NPTX1, NR0B1, NR0B2
48. NR1H4, NR2E3, NR2F1, NR2F2, NR3C1, NR3C2, NR4A2, NR5A1, NRAS, NRCAM, NRL, NRROS, NRTN, NSD1, NSD2, NSDHL, NSF, NSMCE3, NSMF, NSRP1, NSUN2, NSUN3, NSUN6, NT5C2, NT5C3A, NT5E, NTN1, NTNG2, NTRK1, NTRK2, NUAK2, NUBPL, NUDT2, NUP107, NUP133, NUP155, NUP160, NUP188, NUP205, NUP214, NUP37, NUP62, NUP85, NUP88, NUP93, NUS1, NXN, NYX, OARD1, OAS1
49. OAT, OBSCN, OCA2, OCLN, OCRL, ODAD1, ODC1, OFD1, OGDHL, OGT, OPA1, OPA3, OPCML, OPHN1, OPN1LW, OPN1MW, OPN1SW, OPTN, ORAI1, ORC1, ORC4, ORC6, OSGEP, OSMR, OTC, OTOF, OTOG, OTUD5, OTUD6B, OTULIN, OTX2, OXCT1, OXGR1, OXR1, P2RX2, P2RY12, P3H2, P4HA2, P4HB, P4HTM, PABPC1L, PABPN1, PACS1, PACS2, PADI3, PADI6, PAFAH1B1, PAH, PAICS, PAK1
50. PAK2, PAK3, PALB2, PAM16, PANK2, PANX1, PAPPA2, PAPSS2, PARD3, PARK7, PARN, PARS2, PATL2, PAX1, PAX2, PAX3, PAX4, PAX5, PAX6, PAX7, PAX8, PAX9, PBX1, PC, PCARE, PCBD1, PCCA, PCCB, PCDH12, PCDH15, PCDH19, PCDHGC4, PCGF2, PCK2, PCNA, PCSK1, PCSK9, PCYT1A, PCYT2, PDE10A, PDE1C, PDE2A, PDE3A, PDE4D, PDE6A, PDE6B, PDE6C, PDE8B, PDGFB, PDGFRA
51. PDGFRB, PDGFRL, PDHA1, PDHB, PDK3, PDP1, PDSS1, PDSS2, PDX1, PDXK, PDYN, PDZD7, PDZD8, PEPD, PER2, PER3, PERP, PET100, PET117, PEX1, PEX10, PEX12, PEX13, PEX16, PEX2, PEX26, PEX3, PEX5, PEX6, PEX7, PFKM, PFN1, PGAM2, PGAP1, PGAP2, PGAP3, PGK1, PGM1, PGM2L1, PGM3, PHC1, PHEX, PHF21A, PHF6, PHF8, PHGDH, PHIP, PHKA1, PHKA2, PHKB
52. PHKG2, PHOX2A, PHOX2B, PHYH, PHYKPL, PI4K2A, PI4KA, PI4KB, PIBF1, PIDD1, PIEZO1, PIEZO2, PIGA, PIGC, PIGF, PIGG, PIGH, PIGK, PIGL, PIGN, PIGO, PIGP, PIGQ, PIGS, PIGT, PIGU, PIGV, PIGW, PIGY, PIK3C2A, PIK3CA, PIK3CD, PIK3CG, PIK3R1, PIK3R2, PIK3R5, PIKFYVE, PINK1, PIP5K1C, PISD, PITPNM3, PITRM1, PITX1, PITX2, PITX3, PIWIL1, PJVK, PKD1, PKD2, PKDCC
53. PKHD1, PKLR, PKP2, PLA2G4A, PLA2G5, PLA2G6, PLA2G7, PLAA, PLAAT3, PLCB4, PLCD1, PLCE1, PLCG1, PLCG2, PLCH1, PLCZ1, PLD1, PLD3, PLEC, PLEKHG2, PLEKHG5, PLEKHM1, PLG, PLN, PLOD1, PLOD2, PLOD3, PLP1, PLPBP, PLS1, PLS3, PLVAP, PLXNA1, PLXND1, PMFBP1, PMM2, PMP2, PMP22, PMPCA, PMPCB, PMS2, PMVK, PNKD, PNKP, PNLDC1, PNLIP, PNP, PNPLA1, PNPLA2, PNPLA3
54. PNPLA6, PNPO, PNPT1, POC1A, POC1B, POF1B, POGLUT1, POGZ, POLA1, POLD1, POLD3, POLE, POLG, POLG2, POLH, POLR1A, POLR1B, POLR1C, POLR1D, POLR2A, POLR3A, POLR3B, POLR3GL, POLR3K, POLRMT, POMGNT1, POMGNT2, POMK, POMT1, POP1, POR, PORCN, POT1, POU1F1, POU3F3, POU3F4, POU4F1, POU4F3, POU6F2, PPA2, PPARG, PPCS, PPFIBP1, PPIB, PPIL1, PPIP5K2, PPM1D, PPOX, PPP1CB, PPP1CC
55. PPP1R12A, PPP1R13L, PPP1R15B, PPP1R21, PPP1R3A, PPP2CA, PPP2R1A, PPP2R2B, PPP2R3C, PPP2R5D, PPP3CA, PPT1, PRCD, PRDM10, PRDM12, PRDM16, PRDM5, PRDM6, PRDM8, PRDX3, PREPL, PRF1, PRICKLE1, PRICKLE2, PRICKLE3, PRIM1, PRIMPOL, PRKACA, PRKACB, PRKACG, PRKAG2, PRKAR1A, PRKAR1B, PRKCG, PRKCSH, PRKD1, PRKDC, PRKG1, PRKG2, PRKN, PRKRA, PRLR, PRMT7, PRNP, PROC, PRODH, PROK2, PROKR2, PROM1, PROP1
56. PRORP, PROS1, PRPF3, PRPF31, PRPF4, PRPF6, PRPF8, PRPH, PRPH2, PRPS1, PRR12, PRRT2, PRRX1, PRSS1, PRSS56, PRUNE1, PRX, PSAP, PSAT1, PSEN1, PSEN2, PSKH1, PSMB10, PSMB4, PSMB8, PSMB9, PSMC3IP, PSPH, PSTPIP1, PTCH1, PTCH2, PTCHD1, PTDSS1, PTEN, PTH, PTH1R, PTHLH, PTPA, PTPN11, PTPN22, PTPN23, PTPRC, PTPRQ, PTRH2, PTS, PUF60, PUM1, PURA, PUS1, PUS7
57. PXDN, PYCR1, PYCR2, PYGL, PYGM, PYROXD1, QARS1, QDPR, QRICH1, QRICH2, QRSL1, RAB11B, RAB23, RAB27A, RAB32, RAB33B, RAB34, RAB39B, RAB3GAP1, RAB3GAP2, RAB5IF, RAB7A, RABL3, RAC1, RAC2, RAC3, RACGAP1, RAD21, RAD51, RAD51C, RAF1, RAG1, RAG2, RALA, RALGAPA1, RAP1B, RAPSN, RARB, RARS1, RARS2, RASA1, RASGRP1, RASGRP2, RAX, RAX2, RB1, RBBP8, RBCK1, RBL2, RBM12
58. RBM20, RBM28, RBP3, RBP4, RBPJ, RBSN, RC3H1, RCBTB1, RDH12, RDH5, RDX, REC114, RECQL, RECQL4, REEP1, REEP2, REEP6, RELA, RELB, RELN, RELT, REN, REPS1, RERE, REST, RET, RFT1, RFWD3, RFX5, RFX6, RFX7, RFXANK, RFXAP, RGR, RGS9, RHAG, RHBDF2, RHO, RHOA, RHOBTB2, RHOG, RHOH, RIC1, RIGI, RIMS2, RINT1, RIPK1, RIPK4, RIPOR2, RIT1
59. RLBP1, RLIM, RMND1, RNASEH1, RNASEH2A, RNASEH2B, RNASEH2C, RNASET2, RNF125, RNF13, RNF170, RNF2, RNF213, RNF216, RNF220, RNF31, RNH1, RNPC3, ROBO1, ROBO2, ROBO3, ROBO4, ROM1, ROR1, ROR2, RORA, RORB, RORC, RP1, RP1L1, RP2, RP9, RPA1, RPE65, RPGR, RPGRIP1, RPGRIP1L, RPIA, RPL10, RPL10L, RPL11, RPL13, RPL18, RPL21, RPL35, RPL35A, RPL3L, RPL5, RPS19, RPS23
60. RPS26, RPS29, RPS6KA3, RPSA, RRAGC, RRAGD, RRAS2, RRM2B, RRP7A, RS1, RSPH1, RSPH4A, RSPH9, RSPO2, RSPO4, RSPRY1, RSRC1, RTEL1, RTN2, RTN4IP1, RTN4R, RTTN, RUNX1, RUNX2, RUSC2, RXFP2, RXYLT1, RYR1, RYR2, S1PR2, SACS, SAG, SALL4, SAMD11, SAMD9, SAMD9L, SAMHD1, SAR1B, SARDH, SARS1, SASH1, SASH3, SASS6, SATB1, SATB2, SBDS, SBF1, SC5D, SCAF4, SCAPER
61. SCARB2, SCARF2, SCN10A, SCN11A, SCN1A, SCN1B, SCN2A, SCN2B, SCN3A, SCN3B, SCN4A, SCN4B, SCN5A, SCN8A, SCN9A, SCNM1, SCNN1A, SCNN1B, SCNN1G, SCO1, SCO2, SCRIB, SCUBE3, SCYL2, SDHA, SDHAF1, SDHAF2, SDHB, SDHD, SDR9C7, SEC23A, SEC23B, SEC24D, SEC61A1, SEC63, SECISBP2, SEL1L, SELENBP1, SELENOI, SELENON, SEMA3A, SEMA4A, SEMA7A, SEPSECS, SEPTIN12, SEPTIN9, SERAC1, SERPINA6, SERPINC1, SERPIND1
62. SERPINF2, SERPING1, SERPINI1, SET, SETBP1, SETD1A, SETD1B, SETD2, SETD5, SETX, SF3B2, SFTPA1, SFTPA2, SFTPB, SFTPC, SGCA, SGCB, SGCD, SGCE, SGCG, SGMS2, SGO1, SGPL1, SGSH, SH2D1A, SH3BP2, SH3PXD2B, SH3TC2, SHANK3, SHH, SHMT2, SHOC1, SHOC2, SHOX, SHQ1, SI, SIAE, SIAH1, SIGMAR1, SIK1, SIK3, SIL1, SIN3A, SIX1, SIX3, SIX5, SIX6, SIX6OS1, SKI, SKIC2
63. SLC10A1, SLC10A2, SLC10A7, SLC11A2, SLC12A1, SLC12A2, SLC12A3, SLC12A5, SLC12A6, SLC13A3, SLC13A5, SLC16A1, SLC16A12, SLC16A2, SLC17A5, SLC17A8, SLC17A9, SLC18A2, SLC18A3, SLC19A1, SLC19A2, SLC19A3, SLC1A1, SLC1A2, SLC1A3, SLC1A4, SLC20A2, SLC22A12, SLC22A4, SLC22A5, SLC24A4, SLC25A1, SLC25A10, SLC25A11, SLC25A12, SLC25A13, SLC25A15, SLC25A19, SLC25A20, SLC25A21, SLC25A22, SLC25A24, SLC25A26, SLC25A3, SLC25A32, SLC25A38, SLC25A4, SLC25A42, SLC25A46, SLC26A1
64. SLC26A2, SLC26A3, SLC26A4, SLC26A7, SLC27A4, SLC28A1, SLC29A3, SLC2A1, SLC2A10, SLC2A2, SLC2A4, SLC2A9, SLC30A10, SLC30A2, SLC30A9, SLC32A1, SLC33A1, SLC34A1, SLC34A2, SLC34A3, SLC35A1, SLC35A2, SLC35A3, SLC35C1, SLC35D1, SLC36A2, SLC37A4, SLC38A3, SLC38A8, SLC39A14, SLC39A4, SLC39A5, SLC39A7, SLC3A1, SLC40A1, SLC41A1, SLC44A4, SLC45A1, SLC45A2, SLC46A1, SLC4A1, SLC4A10, SLC4A11, SLC4A3, SLC4A4, SLC51A, SLC52A2, SLC52A3, SLC5A1, SLC5A2
65. SLC5A5, SLC5A6, SLC5A7, SLC67A1, SLC6A1, SLC6A17, SLC6A19, SLC6A2, SLC6A3, SLC6A5, SLC6A6, SLC6A8, SLC6A9, SLC7A6OS, SLC7A7, SLC7A9, SLC9A1, SLC9A3, SLC9A6, SLC9A7, SLC9A9, SLCO2A1, SLF2, SLFN14, SLITRK2, SLURP1, SMAD2, SMAD3, SMAD4, SMAD6, SMAD9, SMARCA2, SMARCA4, SMARCAL1, SMARCB1, SMARCC1, SMARCC2, SMARCD1, SMARCE1, SMC1A, SMC3, SMC5, SMCHD1, SMG8, SMN1, SMO, SMOC1, SMPD1, SMPD4, SNAP25
66. SNAPC4, SNCA, SNF8, SNIP1, SNRNP200, SNRPB, SNRPE, SNTA1, SNUPN, SNX10, SNX14, SOCS1, SOD1, SOHLH1, SON, SORD, SORL1, SOS1, SOS2, SOST, SOX10, SOX11, SOX17, SOX18, SOX2, SOX3, SOX4, SOX6, SOX9, SP6, SPACA1, SPARC, SPART, SPAST, SPATA16, SPATA22, SPECC1L, SPEF2, SPEG, SPEN, SPG7, SPI1, SPIDR, SPINK1, SPINT2, SPNS2, SPR, SPRED1, SPRED2, SPRTN
67. SPRY2, SPRY4, SPTA1, SPTAN1, SPTB, SPTBN1, SPTBN2, SPTBN4, SPTLC1, SPTLC2, SPTSSA, SQOR, SQSTM1, SRC, SRCAP, SRD5A2, SRD5A3, SREBF1, SRGAP1, SRP54, SRP72, SRPX2, SRRM2, SRSF1, SRY, SSBP1, SSUH2, ST14, ST3GAL3, ST6GALNAC1, STAB1, STAC3, STAG1, STAG2, STAG3, STAMBP, STAR, STAT1, STAT2, STAT3, STAT4, STAT5B, STAT6, STIL, STIM1, STING1, STK11, STN1, STOX1, STRA6
68. STS, STT3A, STUB1, STX1B, STX3, STX5, STXBP1, STXBP2, SUCLA2, SUCLG1, SUFU, SUGCT, SULT2B1, SUMF1, SUN5, SUOX, SURF1, SUZ12, SV2A, SVBP, SVIL, SYK, SYN1, SYNE1, SYNE2, SYNGAP1, SYNJ1, SYP, SYT1, SYT14, SYT2, SZT2, TAB2, TAC3, TACR3, TAF1, TAF13, TAF2, TAF4, TAF6, TAFAZZIN, TALDO1, TANC2, TANGO2, TAOK1, TAPT1, TARDBP, TARS1, TARS2, TASP1
69. TAT, TBC1D23, TBC1D24, TBC1D2B, TBC1D8B, TBCD, TBCE, TBCK, TBK1, TBL1X, TBL1XR1, TBL1Y, TBP, TBR1, TBX1, TBX18, TBX19, TBX2, TBX20, TBX21, TBX22, TBX3, TBX4, TBX5, TBXA2R, TBXAS1, TBXT, TCAP, TCEAL1, TCF12, TCF20, TCF3, TCF4, TCIRG1, TCN2, TCOF1, TCP1, TCTN3, TDO2, TDP1, TDRD7, TEAD1, TECR, TECRL, TECTA, TEFM, TEK, TELO2, TENM3, TENM4
70. TENT5A, TERB1, TERT, TET2, TET3, TEX11, TEX15, TF, TFAM, TFAP2A, TFAP2B, TFE3, TFG, TFR2, TFRC, TG, TGDS, TGFB1, TGFB2, TGFB3, TGFBI, TGFBR1, TGFBR2, TGIF1, TGM1, TGM5, TGM6, TH, THAP1, THAP11, THBD, THBS2, THG1L, THOC1, THOC2, THOC6, THPO, THRA, THRB, THSD1, THUMPD1, TIA1, TICAM1, TIMELESS, TIMM22, TIMM50, TIMM8A, TIMP3, TINF2, TJP2
71. TK2, TKT, TLCD3B, TLE6, TLK2, TLL1, TLR3, TLR7, TLR8, TMC1, TMC8, TMCO1, TMEFF1, TMEM106B, TMEM107, TMEM126B, TMEM132E, TMEM138, TMEM147, TMEM151A, TMEM163, TMEM165, TMEM216, TMEM218, TMEM222, TMEM230, TMEM231, TMEM240, TMEM260, TMEM43, TMEM63A, TMEM63C, TMEM67, TMEM94, TMEM98, TMIE, TMLHE, TMPRSS3, TMPRSS6, TMTC3, TMX2, TNC, TNFAIP3, TNFRSF11A, TNFRSF11B, TNFRSF13B, TNFRSF13C, TNFRSF1A, TNFRSF4, TNFSF11
72. TNNC1, TNNC2, TNNI2, TNNI3, TNNI3K, TNNT1, TNNT2, TNNT3, TNPO2, TNPO3, TNR, TNRC6B, TNXB, TOE1, TOGARAM1, TOM1, TOMM7, TOMT, TONSL, TOP2B, TOP3A, TOP6BL, TOR1A, TP53, TP53RK, TP63, TP73, TPH2, TPI1, TPK1, TPM1, TPM2, TPM3, TPM4, TPO, TPP1, TPP2, TPR, TPRKB, TRAF3, TRAF3IP1, TRAF3IP2, TRAF7, TRAIP, TRAK1, TRAPPC10, TRAPPC11, TRAPPC12, TRAPPC14, TRAPPC2
73. TRAPPC2L, TRAPPC6B, TRDN, TREM2, TREX1, TRHR, TRIM2, TRIM32, TRIM36, TRIM44, TRIM71, TRIM8, TRIO, TRIOBP, TRIP11, TRIP12, TRIP13, TRIT1, TRMT1, TRMT10A, TRMT10C, TRMT5, TRMU, TRNT1, TRPA1, TRPC3, TRPC5, TRPC6, TRPM1, TRPM3, TRPM4, TRPM6, TRPM7, TRPS1, TRPV3, TRPV4, TRPV6, TRRAP, TSC1, TSC2, TSEN15, TSEN34, TSEN54, TSFM, TSHB, TSHR, TSPAN12, TSPAN7, TSPEAR, TSPOAP1
74. TSR2, TTC12, TTC21A, TTC21B, TTC29, TTC5, TTC7A, TTC8, TTI1, TTI2, TTLL5, TTMP, TTN, TTPA, TTR, TUBA1A, TUBA3D, TUBB, TUBB1, TUBB2A, TUBB2B, TUBB3, TUBB4A, TUBB4B, TUBB6, TUBB8, TUBG1, TUBGCP2, TUFM, TULP1, TULP3, TWF1, TWIST1, TWIST2, TWNK, TXNDC15, TXNRD2, TYMP, TYMS, TYR, TYRP1, U2AF1, U2AF2, UBA1, UBA2, UBA5, UBAP1, UBAP2L, UBE2A, UBE2T
75. UBE3A, UBE3B, UBE4A, UBIAD1, UBQLN2, UBQLN4, UBR1, UBR4, UBR7, UBTF, UCHL1, UCP3, UFC1, UFM1, UFSP2, UGDH, UGP2, UGT1A1, UMOD, UMPS, UNC119, UNC45B, UNC80, UNG, UPB1, UPF3B, UPK3A, UQCC3, UQCRC1, UQCRC2, UQCRFS1, UQCRQ, UROC1, UROD, USH1G, USH2A, USP25, USP27X, USP45, USP53, USP7, USP8, USP9X, UVSSA, VAC14, VAMP1, VAMP2, VANGL1, VANGL2, VAPB
76. VARS1, VARS2, VAX1, VCL, VCP, VDR, VEZF1, VHL, VIM, VIPAS39, VKORC1, VMA12, VMA22, VPS11, VPS13A, VPS13B, VPS13C, VPS13D, VPS16, VPS33A, VPS33B, VPS35L, VPS37A, VPS41, VPS45, VPS4A, VPS51, VPS53, VRK1, VSX1, VSX2, VWA1, VWA3B, VWA8, VWF, WARS2, WAS, WASF1, WASHC4, WASHC5, WBP11, WBP2, WBP4, WDFY3, WDPCP, WDR1, WDR11, WDR19, WDR26, WDR35
77. WDR36, WDR37, WDR4, WDR45, WDR45B, WDR62, WDR73, WDR81, WDR83OS, WEE2, WFDC2, WFS1, WIPI2, WLS, WNK3, WNK4, WNT1, WNT10A, WNT10B, WNT2B, WNT4, WNT5A, WNT7A, WRAP53, WRN, WT1, WWOX, XDH, XK, XPA, XPC, XPNPEP3, XPR1, XRCC2, XRCC4, XYLT1, XYLT2, YARS1, YARS2, YIF1B, YIPF5, YME1L1, YRDC, YWHAG, YY1, ZAP70, ZBTB11, ZBTB16, ZBTB20, ZBTB24
78. ZBTB42, ZBTB7A, ZC3H14, ZC4H2, ZCCHC8, ZDHHC9, ZEB1, ZEB2, ZFHX2, ZFP36L2, ZFP57, ZFPM2, ZFX, ZFYVE19, ZFYVE27, ZIC1, ZIC2, ZIC3, ZMIZ1, ZMPSTE24, ZMYM2, ZMYM3, ZMYND10, ZMYND12, ZMYND8, ZNF141, ZNF142, ZNF292, ZNF335, ZNF341, ZNF407, ZNF408, ZNF423, ZNF462, ZNF513, ZNF644, ZNF668, ZNF711, ZNF808, ZNF862, ZNFX1, ZNHIT3, ZP3, ZSCAN10, ZSWIM6, ZSWIM7